nvd-Bm (Cholesterol 7-desaturase nvd, Q1JUZ2), Bombyx mori
==========================================================

Lipid metabolism enzyme curated in SwissLipids (SLP:000001121). Curated reactions: 1.

- 1 O2 + 1 H+ + 1 cholesterol + 1 NADPH => 1 cholesta-5,7-dien-3beta-ol + 1 NADP+ + 2 H2O [RHEA:45025]